Kluyveromyces_marxianus-GEM: Arginine and proline metabolism
Organism: Kluyveromyces marxianus
29 reactions and 28 genes.

reaction | equation | compartment | EC | gene rule | PMID
r_0732: L-erythro-4-Hydroxyglutamate:NAD+ oxidoreductase | H2O + L-4-hydroxyglutamic semialdehyde + NAD ⇌ erythro-4-hydroxy-L-glutamic acid + H+ + NADH | mitochondrion | 1.5.1.12, 1.5.99.8 | KLMA_30424 or PUT1 | -
r_0757: L-1-Pyrroline-3-hydroxy-5-carboxylate:NAD+ oxidoreductase | 1-pyrroline-3-hydroxy-5-carboxylic acid + 2 H2O + NAD ⇌ erythro-4-hydroxy-L-glutamic acid + NADH | mitochondrion | 1.5.1.12 | KLMA_30424 | -
r_0758: L-1-Pyrroline-3-hydroxy-5-carboxylate:NADP+ oxidoreductase | 1-pyrroline-3-hydroxy-5-carboxylic acid + 2 H2O + NADP(+) ⇌ erythro-4-hydroxy-L-glutamic acid + NADPH | mitochondrion | 1.5.1.12 | KLMA_30424 | -
r_0760: L-erythro-4-hydroxyglutamate:2-oxoglutarate aminotransferase | 2-oxoglutarate + erythro-4-hydroxy-L-glutamic acid → D-4-hydroxy-2-oxoglutarate + H+ + L-glutamate | mitochondrion | 2.6.1.1, 2.6.1.23 | AAT1 or AAT2 | -
r_0734: L-Glutamate 5-semialdehyde:NAD+ oxidoreductase | 2 H+ + L-glutamate + NADH ⇌ H2O + L-glutamic 5-semialdehyde + NAD | mitochondrion | 1.5.1.12 | KLMA_30424 | -
r_0738: acetyl-CoA:L-glutamate N-acetyltransferase | acetyl-CoA + L-glutamate → CoA + H+ + N-acetyl-L-glutamate | mitochondrion | 2.3.1.1 | ARG2 or KLMA_60181 | -
r_0751: ATP:N-acetyl-L-glutamate 5-phosphotransferase | ATP + N-acetyl-L-glutamate → ADP + N-acetyl-L-gamma-glutamyl phosphate | mitochondrion | 2.7.2.8 | ARG56 | -
r_0756: N-Acetyl-L-glutamate-5-semialdehyde:NADP+ 5-oxidoreductase (phosphrylating) | H+ + N-acetyl-L-gamma-glutamyl phosphate + NADPH → 2-acetamido-5-oxopentanoate + NADP(+) + phosphate | mitochondrion | 1.2.1.38 | ARG56 | -
r_0749: N2-Acetyl-L-ornithine:2-oxoglutarate aminotransferase | 2-acetamido-5-oxopentanoate + L-glutamate → 2-oxoglutarate + N(2)-acetyl-L-ornithine | mitochondrion | 2.6.1.11 | ARG8 | -
r_0748: N2-Acetyl-L-ornithine:L-glutamate N-acetyltransferase | L-glutamate + N(2)-acetyl-L-ornithine → H+ + L-ornithine + N-acetyl-L-glutamate | mitochondrion | 2.3.1.35 | KLMA_60181 | -
r_0746: L-Proline:NADP+ 5-oxidoreductase | L-proline + NADP(+) ⇌ (S)-1-pyrroline-5-carboxylate + 2 H+ + NADPH | mitochondrion | 1.5.1.2 | PRO3 | -
r_0733: L-erythro-4-Hydroxyglutamate:NAD+ oxidoreductase | H2O + L-4-hydroxyglutamic semialdehyde + NAD ⇌ erythro-4-hydroxy-L-glutamic acid + H+ + NADH | cytoplasm | 1.5.1.12, 1.5.99.8 | PUT1 | -
r_0759: L-erythro-4-hydroxyglutamate:2-oxoglutarate aminotransferase | 2-oxoglutarate + erythro-4-hydroxy-L-glutamic acid → D-4-hydroxy-2-oxoglutarate + H+ + L-glutamate | cytoplasm | 2.6.1.1, 2.6.1.23 | AAT1 or AAT2 | -
r_0737: ATP:L-glutamate 5-phosphotransferase | ATP + L-glutamate → ADP + L-gamma-glutamyl phosphate | cytoplasm | 2.7.2.11 | PRO1 | -
r_0754: L-glutamate-5-semialdehyde:NADP+ 5-oxidoreductase (phosphorylating) | H+ + L-gamma-glutamyl phosphate + NADPH → L-glutamic 5-semialdehyde + NADP(+) + phosphate | cytoplasm | 1.2.1.41 | PRO2 | -
r_0755: L-glutamic 5-semialdehyde[c]<=>(S)-1-pyrroline-5-carboxylate[c]+H2O[c] | L-glutamic 5-semialdehyde ⇌ (S)-1-pyrroline-5-carboxylate + H+ + H2O | cytoplasm | - | - | -
r_0745: L-Proline:NADP+ 5-oxidoreductase | L-proline + NADP(+) ⇌ (S)-1-pyrroline-5-carboxylate + 2 H+ + NADPH | cytoplasm | 1.5.1.2 | PRO3 | -
r_0735: L-proline:(acceptor) oxidoreductase | L-proline + quinone → (S)-1-pyrroline-5-carboxylate + 3 H+ + hydroquinone | cytoplasm | 1.5.99.8 | PUT1 | -
r_0739: L-Arginine amidinohydrolase | H2O + L-arginine → H+ + L-ornithine + urea | cytoplasm | 3.5.3.1 | CAR1 | -
r_0742: Urea:carbon-dioxide ligase (ADP-forming) | ATP + bicarbonate + urea → ADP + H+ + phosphate + urea-1-carboxylic acid | cytoplasm | 6.3.4.6 | DUR12 | -
r_0736: urea-1-carboxylate amidohydrolase | 3 H+ + H2O + urea-1-carboxylic acid → 2 ammonium + 2 CO2 | cytoplasm | 3.5.1.54 | DUR12 | -
r_0740: L-Ornithine:2-oxo-acid aminotransferase | 2-oxoglutarate + H+ + L-ornithine → L-glutamate + L-glutamic 5-semialdehyde | cytoplasm | 2.6.1.13 | CAR2 | -
r_0741: L-ornithine carboxy-lyase (putrescine-forming) | 2 H+ + L-ornithine → CO2 + putrescine | cytoplasm | 4.1.1.17 | SPE1 | -
r_0743: Putrescine:oxygen oxidoreductase (deaminating) | H2O + oxygen + putrescine → 4-aminobutanal + ammonium + hydrogen peroxide | cytoplasm | 1.4.3.10, 1.4.3.22 | AOI | -
r_0750: 4-aminobutanal:NAD+ 1-oxidoreductase; | 4-aminobutanal + H2O + NAD ⇌ gamma-aminobutyrate + 2 H+ + NADH | cytoplasm | 1.2.1.3, 1.2.1.19, 1.2.1.- | ALD2 or ALD4 or ALD5 or ALD6 or aldA | -
r_0747: Carbamoyl-phosphate:L-ornithine carbamoyltransferase | carbamoyl phosphate + L-ornithine → L-citrulline + phosphate | cytoplasm | 2.1.3.3 | ARG3 | -
r_0744: Agmatine amidinohydrolase | agmatine + 2 H+ + H2O → putrescine + urea | cytoplasm | 3.5.3.11 | KLMA_40359 or KLMA_60553 | -
r_0752: D-Proline:oxygen oxidoreductase | D-proline + oxygen → 1-pyrroline-2-carboxylate + hydrogen peroxide | cytoplasm | 1.4.3.3 | DAO1 or dao1 or dao1 | -
r_0753: 4-Guanidinobutanamide amidohydrolase | 4-guanidinobutanamide + H2O → 4-guanidinobutanoic acid + ammonium | cytoplasm | 3.5.1.4 | KLMA_50328 or amdS or amdS or amdS | -